Tcf3 (MGI:MGI:98510)
GO-CAM causal activity model. Organism: Mus musculus.

Annotated activities:
- Tcf3 has DNA-binding transcription factor activity [author statement supported by traceable reference: PMID 8001124]
- Tcf3 has DNA-binding transcription factor activity, RNA polymerase II-specific; part of positive regulation of transcription by RNA polymerase II (input Tsga8) [direct assay: PMID 30541061]
- Tcf3 has DNA-binding transcription factor activity, RNA polymerase II-specific; part of positive regulation of transcription by RNA polymerase II (input Igh) [direct assay: PMID 12200424]
- Tcf3 has E-box binding [direct assay: PMID 30541061]
- Tcf3 has RNA polymerase II cis-regulatory region sequence-specific DNA binding; input Col1a1 [direct assay: PMID 17430895]
- Tcf3 has RNA polymerase II cis-regulatory region sequence-specific DNA binding [direct assay: PMID 14757642]
- Tcf3 has chromatin binding; input Hbb-b1 [direct assay: PMID 19011221]
- Tcf3 has chromatin binding; input Gypa; occurs in erythroid lineage cell [direct assay: PMID 18550854]
- Tcf3 has chromatin binding; input Klf1; occurs in erythroid lineage cell [direct assay: PMID 18550854]
- Tcf3 has chromatin binding; input Hba-a1 [direct assay: PMID 19011221]
- Tcf3 has cis-regulatory region sequence-specific DNA binding; input Srpk3 [direct assay: PMID 16140986]
- Tcf3 has identical protein binding; input Tcf3 [physical interaction: PMID 14757642]
- Tcf3 acts causally upstream of or within immunoglobulin V(D)J recombination [sequence orthology: PMID 16428437]
- Tcf3 acts causally upstream of or within immunoglobulin V(D)J recombination (occurs in precursor B cell) [mutant phenotype: PMID 16428437]
- Tcf3 acts causally upstream of or within response to xenobiotic stimulus (occurs in precursor B cell) [mutant phenotype: PMID 16428437]
- Tcf3 acts causally upstream of or within positive regulation of DNA-templated transcription [genetic interaction: PMID 12070084]
- Tcf3 acts causally upstream of or within Peyer's patch development (results in development of Peyer's patch) [genetic interaction: PMID 17452521]
- Tcf3 acts causally upstream of or within regulation of transcription by RNA polymerase II [direct assay: PMID 19796622]
- Tcf3 acts causally upstream of or within lymphocyte differentiation (results in acquisition of features of lymphocyte) [mutant phenotype: PMID 18958875]
- Tcf3 acts causally upstream of or within protein stabilization (input Myog) [direct assay: PMID 15322112]
- Tcf3 acts causally upstream of or within positive regulation of transcription by RNA polymerase II [direct assay, genetic interaction: PMID 16007160, PMID 16428437]
- Tcf3 acts causally upstream of or within T cell differentiation in thymus (results in acquisition of features of thymocyte) [mutant phenotype: PMID 18958875]
- Tcf3 acts causally upstream of or within chromatin remodeling (occurs in precursor B cell) [mutant phenotype: PMID 16428437]
- Tcf3 acts causally upstream of or within response to lipopolysaccharide (occurs in precursor B cell) [mutant phenotype: PMID 16428437]
- Tcf3 acts causally upstream of or within natural killer cell differentiation (occurs in bone marrow; results in acquisition of features of mature natural killer cell) [genetic interaction: PMID 17452521]
- Tcf3 acts causally upstream of or within regulation of DNA-templated transcription [direct assay: PMID 15351717]
- Tcf3 acts causally upstream of or within positive regulation of gene expression (input Trbv13-2) [mutant phenotype: PMID 18958875]
- Tcf3 acts causally upstream of or within cell development (occurs in mature natural killer cell; occurs in bone marrow) [genetic interaction: PMID 17452521]
- Tcf3 has protein binding; input Cbfa2t2 [physical interaction: PMID 19799863]
- Tcf3 has protein binding; input Neurod1 [physical interaction: PMID 18388149]
- Tcf3 has protein binding; input Neurod2 [physical interaction: PMID 18214987]
- Tcf3 has protein binding; input Hand1 [physical interaction: PMID 15509787]
- Tcf3 has protein binding; input Ascl3 [physical interaction: PMID 11784080]
- Tcf3 has protein binding; input Atoh1 [physical interaction: PMID 14757642]
- Tcf3 has protein binding; input Hey1 [physical interaction: PMID 11076679]
- Tcf3 has protein binding; input Scx [physical interaction: PMID 17430895]
- Tcf3 has protein binding; input Hey2 [physical interaction: PMID 11076679]
- Tcf3 has protein binding; input Ascl1 [physical interaction: PMID 12200424]
- Tcf3 has protein binding; input Id2 [physical interaction: PMID 12200424]
- Tcf3 has protein binding; input Ube2i [physical interaction: PMID 12200424]
- Tcf3 has protein binding; input Hand2 [physical interaction: PMID 12070084]
- Tcf3 has protein binding; input Twist1 [physical interaction: PMID 16502419]
- Tcf3 has protein binding [physical interaction: PMID 11076679]
- Tcf3 has protein binding; input Cbfa2t3 [physical interaction: PMID 19799863]
- Tcf3 has protein binding; input Tal1 [physical interaction: PMID 11439353]
- Tcf3 has sequence-specific DNA binding [direct assay: PMID 18388149]
- Tcf3 has sequence-specific DNA binding; occurs in precursor B cell [direct assay: PMID 16428437]
Other statements:
- Tcf3 (located in cytosol) [direct assay: PMID 17507657]
- Tcf3 (located in nucleus) [direct assay: PMID 19011221]
- Tcf3 (part of nucleosome (part of precursor B cell)) [direct assay: PMID 16428437]
- Tcf3 (part of transcription regulator complex) [direct assay: PMID 8760303]